Text mining of the figure suggests these Homo sapiens genes: CBS, MIR6852, FADS2, WDR76, ELAVL1, G3BP1, BAP1

Caption: The epigenetic regulators in ferroptosis. The BAP1-mediated pathway independent of TP53 executes the suppression of SLC7A11. LSH expression is up-regulated by c-Myc, which is enriched at the LSH promoter by the EGLN1-mediated repression of HIF-1α. The induced LSH interacts with WDR76, which, in turn, up-regulates the lipid metabolic genes including SCD1 and FADS2. LSH also induces ELAVL1 expression through the inactivation of p53 and ELAVL1, enhancing LINC00336 levels. LINC00336 serves as an endogenous sponge of MIR6852 as a circulating extracellular DNA (ceRNA), which increases the mRNA levels of CBS, inhibiting ferroptosis in lung cancer. P53RRA promotes ferroptosis by retaining p53 in the nucleus
Paper: The epigenetic regulators and metabolic changes in ferroptosis-associated cancer progression. Yuqing Wu, et al. Mol Cancer. 2020;19:39. PMC7045519, F3
Pathway figure: Epigenetic regulators in ferroptosis
